Pathway: melamine degradation
Organism: Gordonia rubripertincta (Rhodococcus corallinus)

Class: Xenobiotic degradation

Member: S-triazine hydrolase, gene trzA, UniProt Q52725, EC 3.8.1.-
  Function: Hydrolytic deamination of the S-triazine substrate melamine.
